Possible Homo sapiens genes, matched automatically to the figure's text: MYD88, SIRT1, HMOX1, AKT3, MEF2A, ARC, LRP6, QKI, PINK1, FOXO1

Caption: The mechanism of circRNA in cardiovascular disease. (a) The cZNF609 can act as a sponge for miR-150-5p, leading to enhanced expression of AKT3. (b) Mechanism of action of circRNA in atherosclerosis (the highly conserved circLrp6 has multiple binding sites for miR-145, which interacts with multiple targets, such as ITGb8, fasin, KLF4, Yes1, and lox; silencing CHFR through the miR-370/FOXO1 axis inhibits the proliferation and migration ability of VSMCs). (c) The overexpression of CDR1as in vivo promoted the increase of the MI area and enhanced the expression of the miR-7 target genes PARP and SP1; circRNA ACR can reduce myocardial I/R injury by regulating the autophagy of the Pink1/FAM65B pathway; MFCAR can adsorb miR-652-3p to prevent it from binding to MTP18, thereby increasing MTP18 expression. (d) Expression level of circfoxo3 in tissues of the elderly and its relationship with aging β-galactosidase activity (SA-β-Gal) increased significantly; knockout of circtn105-11 will increase the sensitivity of cells to Dox. (e) CDRlas acts as a sponge of miR-135a and miR-135b to target and regulate hmoxl; HRCR can act as a molecular sponge to “adsorb” miR-223, increase the expression of antiapoptotic protein ARC downstream of miR-223, and inhibit pathological cardiac hypertrophy and cardiac function exhaustion. (f) circHIPK3 sponges miR-29b-3p and upregulates α-SMA, COL1A1, and COL3A1; circRNA_010567 can mediate the expression of collagen type I, collagen type II, and α-SMA through the mir-141/TGF-β1 pathway, thereby promoting cardiac muscle fibrosis. (g) circRNA Sirt1 can bind to tumor necrosis factor-α (TNF-α) and miR-132/212 in the cytoplasm and the nucleus to inhibit the activation of NF-κB; circ-RELL1 can act on NF-κB through the positive feedback of the miR-6873-3p/MyD88 axis; inhibiting the expression of Hsa_circ_0068087 can block the inflammatory response signaling pathway of TLR4/NF-κB/NOD/NLRP3.
Paper: An Overview of the Advances in Research on the Molecular Function and Specific Role of Circular RNA in Cardiovascular Diseases. Lianli Yin, et al. Biomed Res Int. 2022;2022:5154122. PMC9410782, F1
Pathway figure: Advances in Research on the Molecular Function and Specific Role of Circular RNA in Cardiovascular Diseases
